PflR regulon
Streptococcus mutans UA159, RegPrecise 3

Biological process: Formate metabolism
Regulator family: DeoR
Regulator locus tag: SMU.491
Regulog: PflR - Streptococcaceae
Regulator type: Transcription factor
Regulation mode: repressor
Size: 5 genes in 3 operons
Method: comparative genomics reconstruction; positions are relative to the first gene's start codon

Regulated operons:
- pflA. Site: TCGTAATTGATTTTGTTTCGT at -66 (score 5.1). Genes: pflA (SMU.490): Pyruvate formate-lyase activating enzyme (EC 1.97.1.4).
- pflB-tal-gldA. Site: AAGAAATTTAATATATTACGA at -41 (score 5.1). Genes: pflB (SMU.493): Pyruvate formate-lyase (EC 2.3.1.54); tal (SMU.494): transaldolase family protein; gldA (SMU.495): Glycerol dehydrogenase (EC 1.1.1.6).
- pflR. Site: ACGAAACAAAATCAATTACGA at -85 (score 6). Genes: pflR (SMU.491): Pyruvate-formate lyase operon transcriptional regulator, DeoR family.
